Curated chemical-gene interactions, Comparative Toxicogenomics Database
Organism: Bos taurus

The compound results in decreased activity of protein:
- XDH (PMID 38823536)

Compound: luteolin-7-glucoside (MeSH C066408)
